Organism: Clostridium botulinum (strain Okra / Type B1)

Member: Elongation factor P, gene efp (CLD_2740), UniProt B1IMQ0
  Location: Cytoplasm
  Function: Involved in peptide bond synthesis. Stimulates efficient translation and peptide-bond synthesis on native or reconstituted 70S ribosomes in vitro. Probably functions indirectly by altering the affinity of the ribosome for aminoacyl-tRNA, thus increasing their reactivity as acceptors for peptidyl transferase.
  Evidence for the pathway: by sequence model

Pathway: polypeptide chain elongation (protein biosynthesis) in Clostridium botulinum (strain Okra / Type B1).
